Reaction: flavanone,[reduced NADPH---hemoprotein reductase]:oxygen oxidoreductase (3',5'-dihydroxylating)
KEGG reaction R10069

Equation
Flavanone + 2 [Reduced NADPH---hemoprotein reductase] + 2 Oxygen <=> 3',5'-Dihydroxyflavanone + 2 [Oxidized NADPH---hemoprotein reductase] + 2 H2O

Compounds
* H2O (C00001, H2O)
* Oxygen (C00007, O2)
* Flavanone (C00766, C15H12O2)
* [Reduced NADPH---hemoprotein reductase] (C03024)
* [Oxidized NADPH---hemoprotein reductase] (C03161)
* 3',5'-Dihydroxyflavanone (C15609, C15H12O4)

Enzymes
* flavanoid 3',5'-hydroxylase (EC 1.14.14.81)

Comment
* two-step reaction (see R07369+R07370)

Cross-references
* RHEA: 55451
